Pathway: tetrahydrofolate interconversion
Organism: Bacillus cereus (strain G9842)

Class: One-carbon metabolism

Member: Formate--tetrahydrofolate ligase, gene fhs (BCG9842_B3197), UniProt B7IUA4, EC 6.3.4.3
  (6S)-5,6,7,8-tetrahydrofolate + formate + ATP = (6R)-10-formyltetrahydrofolate + ADP + phosphate [RHEA:20221]
  Evidence for the pathway: by sequence model
Member: Bifunctional protein FolD, gene folD (BCG9842_B0943), UniProt B7IXH2, EC 1.5.1.5, 3.5.4.9
  (6R)-5,10-methylene-5,6,7,8-tetrahydrofolate + NADP(+) = (6R)-5,10-methenyltetrahydrofolate + NADPH [RHEA:22812]
  (6R)-5,10-methenyltetrahydrofolate + H2O = (6R)-10-formyltetrahydrofolate + H(+) [RHEA:23700]
  Evidence for the pathway: by sequence model
Member: Serine hydroxymethyltransferase, gene glyA (BCG9842_B5513), UniProt B7IQW9, EC 2.1.2.1
  (6R)-5,10-methylene-5,6,7,8-tetrahydrofolate + glycine + H2O = (6S)-5,6,7,8-tetrahydrofolate + L-serine [RHEA:15481]
  Cofactors: pyridoxal 5'-phosphate
  Location: Cytoplasm
  Function: Catalyzes the reversible interconversion of serine and glycine with tetrahydrofolate (THF) serving as the one-carbon carrier. This reaction serves as the major source of one-carbon groups required for the biosynthesis of purines, thymidylate, methionine, and other important biomolecules. Also exhibits THF-independent aldolase activity toward beta-hydroxyamino acids, producing glycine and aldehydes, via a retro-aldol mechanism.
  Evidence for the pathway: by sequence model
